YPR159C-A (SGD:S000028725)
GO-CAM causal activity model. Organism: Saccharomyces cerevisiae S288C.

Annotated activities:
- YPR159C-A has no recorded molecular function [GO_REF:0000015]
- YPR159C-A has no recorded biological process [GO_REF:0000015]
Other statements:
- YPR159C-A (located in cytosol) [PMID 26928762]